A compound

Reactions
* this compound + H2O <=> D-Amino acid + Ammonia + CO2 (R02190, EC 3.5.1.77)

Name of this compound: N-Carbamoyl-D-amino acid
KEGG compound C05226
